Pathway: riboflavin biosynthesis
Organism: Saccharopolyspora erythraea (strain ATCC 11635 / DSM 40517 / JCM 4748 / NBRC 13426 / NCIMB 8594 / NRRL 2338)

Class: Cofactor biosynthesis

Sub-pathway: riboflavin from 2-hydroxy-3-oxobutyl phosphate and 5-amino-6-(D-ribitylamino)uracil
Step 1 of 2: 6,7-dimethyl-8-ribityllumazine synthase, gene ribH (SACE_2124), UniProt A4FBK5, EC 2.5.1.78
  (2S)-2-hydroxy-3-oxobutyl phosphate + 5-amino-6-(D-ribitylamino)uracil = 6,7-dimethyl-8-(1-D-ribityl)lumazine + phosphate + 2 H2O + H(+) [RHEA:26152]
  Function: Catalyzes the formation of 6,7-dimethyl-8-ribityllumazine by condensation of 5-amino-6-(D-ribitylamino)uracil with 3,4-dihydroxy-2-butanone 4-phosphate. This is the penultimate step in the biosynthesis of riboflavin.
  Evidence for the pathway: by sequence model
